MNXR201542: reaction in the MetaNetX namespace

Reaction: PMF [side 1] + L-asparagine [side 2] + Na(+) [side 2] = PMF [side 2] + L-asparagine [side 1] + Na(+) [side 1]
Mass and charge balanced. Transport between compartments.

The same reaction in each source database:
- Rhea 71131: L-asparagine(out) + Na(+)(out) + H(+)(in) = L-asparagine(in) + Na(+)(in) + H(+)(out)
